EC 2.7.11.19: phosphorylase kinase (BRENDA) (part 4 of 6)

Andreeva, I.E.; Livanova, N.B.; Eronina, T.B.; Silonova, G.V.; Poglazov, B.F. Phosphorylase kinase from chicken skeletal muscle. Quaternary structure, regulatory properties and partial proteolysis (1986), Eur. J. Biochem., 158, 99-106.
Organisms: Gallus gallus
Substrates and products: ATP + nonactivated phosphorylase kinase -> ADP + activated phosphorylase kinase; ATP + phosphorylase b -> ADP + phosphorylase a (cosubstrate: Mg-ATP complex); ATP + phosphorylase b -> ADP + phosphorylase a (rabbit skeletal muscle)
Metals and ions: Mg2+ (requirement); Mg2+ (major role of Mg2+: cosubstrate in Mg2+-ATP complex); phosphate (requirement, phosphate containing enzyme)
Activators (+): Catalytic subunit of cAMP-dependent protein kinase (activation of nonactivated enzyme); chymotrypsin (proteolytic activation of nonactivated enzyme); the nonactivated enzyme is activated either by limited proteolysis; Trypsin (proteolytic activation of nonactivated enzyme)
KM: 0.002-0.0025 mM for phosphorylase b (in the presence of glycogen); 0.019-0.02 mM for phosphorylase b; 0.2 mM for ATP
Specific activity: 16.4 µmol/min/mg (hind limb); 19.6 µmol/min/mg (brest)
Source tissue: skeletal muscle
Subunits: gamma' subunit is not identical with rabbit skeletal muscle gamma subunit
Molecular weight: 1320000 Da (gel filtration)
pH optimum: 0.3-0.5; 8.5
pH range: 6.2-8 (progressive increase of activity, about half-maximal activity at pH 7.4)
Purification: to near homogeneity

Kee, S.M.; Graves, D.J. Properties of the gamma subunit of phosphorylase kinase (1987), J. Biol. Chem., 262, 9448-9453.
Organisms: Oryctolagus cuniculus
Substrates and products: ATP + casein -> ? (kappa-casein); ATP + myelin basic protein -> ?; ATP + phosphorylase b -> ADP + phosphorylase a (cosubstrate: Mg-ATP complex); ATP + troponin T -> ADP + phosphotroponin T
Metals and ions: Mg2+ (requirement); Mg2+ (major role of Mg2+: cosubstrate in Mg2+-ATP complex); phosphate (requirement, phosphate containing enzyme)
Inhibitors (-): ADP (gamma subunit); Mn2+ (free Mn2+)
KM: kinetic parameters for different enzyme forms; 0.08 mM for MgATP2- (pH 8.2, gamma subunit or holoenzyme); 0.098 mM for MgATP2- (pH 8.2, gamma subunit or holoenzyme)
Source tissue: skeletal muscle
pH optimum: 0.5-0.6 (gamma subunit)
Temperature optimum: 30 °C (assay at)

Paudel, H.K.; Carlson, G.M. Inhibition of the catalytic subunit of phosphorylase kinase by its alpha/beta subunits (1987), J. Biol. Chem., 262, 11912-11915.
Organisms: Oryctolagus cuniculus
Protein: new Zealand white
Substrates and products: ATP + phosphorylase b -> ADP + phosphorylase a (cosubstrate: Mg-ATP complex)
Metals and ions: Mg2+ (requirement); Mg2+ (major role of Mg2+: cosubstrate in Mg2+-ATP complex); phosphate (requirement, phosphate containing enzyme)
Inhibitors (-): phosphorylase kinase alpha and beta subunits suppress catalytic activity of gamma subunit in holoenzyme
Source tissue: skeletal muscle
Temperature optimum: 30 °C (assay at)
Purification: isolation of denatured subunits (from nonactivated enzyme)

Cox, D.E.; Meinke, M.H.; Edstrom, R.D. Mechanism of calmodulin inhibition of cAMP-dependent protein kinase activation of phosphorylation kinase (1987), Arch. Biochem. Biophys., 259, 350-362.
Organisms: Oryctolagus cuniculus
Substrates and products: ATP + phosphorylase b -> ADP + phosphorylase a (cosubstrate: Mg-ATP complex)
Metals and ions: Mg2+ (requirement); Mg2+ (major role of Mg2+: cosubstrate in Mg2+-ATP complex); phosphate (requirement, phosphate containing enzyme)
Activators (+): Catalytic subunit of cAMP-dependent protein kinase (activation of nonactivated enzyme); Catalytic subunit of cAMP-dependent protein kinase (kinetics)
Inhibitors (-): Calmodulin (inhibits cAMP-dependent protein kinase mediated activation of phosphorylase kinase, kinetics)
Specific activity: 1.1-1.3 µmol/min/mg
Source tissue: skeletal muscle
Temperature optimum: 30 °C (assay at)

Crabb, J.W.; Harris, W.R.; Johnson, C.M.; Sotiroudis, T.G.; Kuhn, C.C.; Heilmeyer, L.M.G. Electrophoretic purification of the alpha and beta subunits of phosphorylase kinase and evidence in support of the deduced amino acid sequences (1990), Electrophoresis, 11, 133-140.
Organisms: Oryctolagus cuniculus
Substrates and products: ATP + phosphorylase b -> ADP + phosphorylase a (cosubstrate: Mg-ATP complex)
Metals and ions: Mg2+ (requirement); Mg2+ (major role of Mg2+: cosubstrate in Mg2+-ATP complex); phosphate (requirement, phosphate containing enzyme)
Source tissue: skeletal muscle
Subunits: alpha'; amino acid sequence of alpha, beta
Purification: alpha, alpha' and beta subunits by preparative SDS-PAGE

Elliott, L.H.; Wilkinson, S.E.; Sedgwick, A.D.; Hill, C.H.; Lawton, G.; Davis, P.D.; Nixon, J.S. K252a is a potent and selective inhibitor of phosphorylase kinase (1990), Biochem. Biophys. Res. Commun., 171, 148-154.
Organisms: Oryctolagus cuniculus
Substrates and products: ATP + phosphorylase b -> ADP + phosphorylase a (cosubstrate: Mg-ATP complex)
Metals and ions: Mg2+ (requirement); Mg2+ (major role of Mg2+: cosubstrate in Mg2+-ATP complex); phosphate (requirement, phosphate containing enzyme)
Inhibitors (-): K252a (microbial broth product, highly selective); staurosporine
Source tissue: skeletal muscle
Temperature optimum: 30 °C (assay at)

Farrar, Y.J.K.; Carlson, G.M. Kinetic characterization of the calmodulin-activated catalytic subunit of phosphorylase kinase (1991), Biochemistry, 30, 10274-10279.
Organisms: Oryctolagus cuniculus
Reaction and mechanism: 2 ATP + phosphorylase b = 2 ADP + phosphorylase a (mechanism)
Substrates and products: ATP + phosphorylase b -> ADP + phosphorylase a (cosubstrate: Mg-ATP complex); ATP + synthetic tetradecapeptide -> ? (i.e. Ser-Asp-Gln-Glu-Lys-Arg-Lys-Gln-Ile-Ser-Val-Arg-Gly-Leu); ATP + synthetic tetradecapeptide -> ? (substrate for holoenzyme and for catalytic gamma subunit)
Metals and ions: Mg2+ (requirement); Mg2+ (major role of Mg2+: cosubstrate in Mg2+-ATP complex); phosphate (requirement, phosphate containing enzyme)
Inhibitors (-): 5'-adenylylimidodiphosphate (substrate-directed dead end inhibitor); MgADP- (product inhibition); Phosphotetradecapeptide (product inhibition); Ser-Asp-Gln-Glu-Lys-Arg-Lys-Gln-Ile-Asp-Val-Arg-Gly-Leu (substrate-directed dead end inhibitor)
KM: 0.47 mM for tetradecapeptide
Source tissue: skeletal muscle

Beleta, J.; Benedicto, P.; Gella, F.J. Regulatory properties of rabbit liver phosphorylase kinase (1990), Int. J. Biochem., 22, 453-460.
Organisms: Oryctolagus cuniculus
Substrates and products: ATP + phosphorylase b -> ADP + phosphorylase a (cosubstrate: Mg-ATP complex)
Metals and ions: Mg2+ (requirement); Mg2+ (major role of Mg2+: cosubstrate in Mg2+-ATP complex); phosphate (requirement, phosphate containing enzyme)
Inhibitors (-): no inhibition by cAMP-binding protein; Protein phosphatase (type I, reverses autoactivation)
Source tissue: liver
Subunits: composed of 3 regulatory and 1 catalytic subunit

Beleta, J.; Benedicto, P.; Aymerich, P.; Gella, F.J. Purification and characterization of native and proteolytic forms of rabbit liver phosphorylase kinase (1990), Int. J. Biochem., 22, 443-451.
Organisms: Oryctolagus cuniculus
Substrates and products: ATP + phosphorylase b -> ADP + phosphorylase a (cosubstrate: Mg-ATP complex)
Metals and ions: Mg2+ (requirement); Mg2+ (major role of Mg2+: cosubstrate in Mg2+-ATP complex); phosphate (requirement, phosphate containing enzyme)
Inhibitors (-): Mg2+ (in excess of ATP)
Source tissue: liver
Subunits: tetramer (2 * 69000 + 2 * 44000, rabbit, proteolytic form, SDS-PAGE)
Molecular weight: 44000 Da (2 * 69000 + 2 * 44000, rabbit, proteolytic form, SDS-PAGE); 69000 Da (2 * 69000 + 2 * 44000, rabbit, proteolytic form, SDS-PAGE); 205000 Da (trypsinized or chymotrypsinized enzyme form, gel filtration); 1260000 Da (gel filtration)
Purification: native and proteolytically generated enzyme forms

Eronina, T.B.; Andreeva, I.E.; Livanova, N.B.; Silonova, G.V.; Poglazov, B.F. Regulatory properties and quaternary structure of chicken skeletal muscle phosphorylase kinase (1988), Biol. Zentralbl., 107, 39-43.
Organisms: Gallus gallus
Substrates and products: ATP + phosphorylase b -> ADP + phosphorylase a (cosubstrate: Mg-ATP complex)
Metals and ions: Mg2+ (requirement); Mg2+ (major role of Mg2+: cosubstrate in Mg2+-ATP complex); phosphate (requirement, phosphate containing enzyme)
Source tissue: skeletal muscle
Subunits: chicken gamma and alpha' subunits compared to that of rabbit red muscle enzyme
Molecular weight: 1320000 Da (gel filtration)

Doorneweerd, D.D.; Tan, A.W.H.; Nuttall, F.Q. Liver phosphorylase kinase: characterization of two interconvertible forms and partial purification of phosphorylase kinase a (1982), Mol. Cell. Biochem., 47, 45-53.
Organisms: Rattus norvegicus
Substrates and products: ATP + phosphorylase b -> ADP + phosphorylase a (cosubstrate: Mg-ATP complex); ATP + phosphorylase b -> ADP + phosphorylase a (liver)
Metals and ions: Mg2+ (requirement); Mg2+ (major role of Mg2+: cosubstrate in Mg2+-ATP complex); phosphate (requirement, phosphate containing enzyme)
KM: influence of Ca2+; 0.05 mM for ATP
Source tissue: liver
Molecular weight: 1000000 Da (rat)
pH optimum: activated enzyme has a higher pH-optimum than nonactivated enzyme

Paudel, H.K.; Carlson, G.M. Functional and structural similarities between the inhibitory region of troponin I coded by exon VII and the calmodulin-binding regulatory region of the catalytic subunit of phosphorylase kinase (1990), Proc. Natl. Acad. Sci. USA, 87, 7285-7289.
Organisms: Oryctolagus cuniculus
Protein: new Zealand white
Substrates and products: ATP + phosphorylase b -> ADP + phosphorylase a (cosubstrate: Mg-ATP complex); ATP + phosphorylase b -> ADP + phosphorylase a (rabbit skeletal muscle); ATP + synthetic tetradecapeptide -> ? (i.e. Ser-Asp-Gln-Glu-Lys-Arg-Lys-Gln-Ile-Ser-Val-Arg-Gly-Leu)
Metals and ions: Mg2+ (requirement); Mg2+ (major role of Mg2+: cosubstrate in Mg2+-ATP complex); phosphate (requirement, phosphate containing enzyme)
Inhibitors (-): actin (inhibits activation of subunit gamma-troponin C or subunit gamma-calmodulin complexes)
Source tissue: skeletal muscle
Temperature optimum: 30 °C (assay at)

Heilmeyer, L.M.G. Molecular basis of signal integration in phosphorylase kinase (1991), Biochim. Biophys. Acta, 1094, 168-174.
Organisms: Oryctolagus cuniculus
Reaction and mechanism: 2 ATP + phosphorylase b = 2 ADP + phosphorylase a (mechanism)
Natural substrates and products: ATP + phosphorylase b -> ? (i.e. EC 2.4.1.1 or glycogen phosphorylase); ATP + phosphorylase b -> ? (regulates conversion of inactive phosphorylase b into active phosphorylase a); ATP + phosphorylase b -> ? (vital process for short term energy supply to the cell, located at an interface between signalling and metabolic pathway)
Substrates and products: ATP + phosphorylase b -> ADP + phosphorylase a (i.e. EC 2.4.1.1 or glycogen phosphorylase); ATP + phosphorylase b -> ADP + phosphorylase a (cosubstrate: Mg-ATP complex)
Metals and ions: Mg2+ (requirement); Mg2+ (major role of Mg2+: cosubstrate in Mg2+-ATP complex); synopsis of activity by Ca2+/Mg2+ and phosphorylation; phosphate (requirement, phosphate containing enzyme)
Activators (+): hexadecamer of (alphabetagammadelta)4 with variable degree of activity depending on pH, metal ions, allosteric effectors, covalent modifications, etc.
Localisation: glycogen particle (organelle-like particles); glycogen particle (due to protein-protein interactions in glycogen particles the proteins behave differently from those in cytosol)
Subunits: gamma subunit; structure/function relationships of subunits; amino acid sequence of alpha, beta
Molecular weight: mechanism and structure

Paudel, H.K.; Xu, Y.H.; Jarrett, H.W.; Carlson, G.M. The model calmodulin-binding peptide melittin inhibits phosphorylase kinase by interacting with its catalytic center (1993), Biochemistry, 32, 11865-11872.
Organisms: Oryctolagus cuniculus
Protein: new Zealand white
Substrates and products: ATP + melittin -> ADP + phosphomelittin; ATP + phosphorylase b -> ADP + phosphorylase a (cosubstrate: Mg-ATP complex); ATP + tetradecapeptide -> ADP + phosphorylated tetradecapeptide
Metals and ions: Mg2+ (requirement); Mg2+ (major role of Mg2+: cosubstrate in Mg2+-ATP complex); phosphate (requirement, phosphate containing enzyme)
Inhibitors (-): Melittin (model calmodulin-binding peptide, mechanism, kinetic, phosphorylase b as substrate)
KM: 0.0098 mM for Melittin; 0.0276 mM for phosphorylase b (holoenzyme); 0.07 mM for MgATP2- (ATP (+ melittin)); 0.08 mM for MgATP2- (ATP (+ tetrapeptide)); 0.0824 mM for phosphorylase b (gamma subunit); 0.3085 mM for tetradecapeptide
kcat: 0.0983 s-1 for Melittin; 23.6 s-1 for tetradecapeptide; 57.1 s-1 for phosphorylase b
Temperature optimum: 30 °C (assay at)

Lanciotti, R.A.; Bender, P.K. Baculovirus-directed expression of the gamma-subunit of phosphorylase kinase: purification and calmodulin dependence (1994), Biochem. J., 299, 183-189.
Organisms: Mus musculus
Substrates and products: ATP + phosphorylase b -> ADP + phosphorylase a (cosubstrate: Mg-ATP complex); ATP + phosphorylase b -> ADP + phosphorylase a (rabbit skeletal muscle)
Cofactors: Calmodulin (additional activation); Calmodulin (activation of recombinant gamma subunit at pH 6.8, slightly at pH 8.2)
Metals and ions: Mg2+ (requirement); Mg2+ (major role of Mg2+: cosubstrate in Mg2+-ATP complex); phosphate (requirement, phosphate containing enzyme)
KM: 0.014 mM for phosphorylase b (recombinant gamma subunit, pH 6.8); 0.03-0.037 mM for ATP (phosphorylase b); 0.03-0.037 mM for ATP (recombinant gamma subunit, pH 8.2)
Source tissue: skeletal muscle
Cloning: mouse catalytic gamma subunit, Baculovirus-directed expression in Sf9 insect cells
Purification: recombinant gamma-subunit, as expressed in Sf-9 cells

Cheng, A.; Fitzgerald, T.J.; Carlson, G.M. Adenosine 5-diphosphate as an allosteric effector of phosphorylase kinase from rabbit skeletal muscle (1985), J. Biol. Chem., 260, 2535-2542.
Organisms: Oryctolagus cuniculus
Substrates and products: ATP + phosphorylase b -> ADP + phosphorylase a (cosubstrate: Mg-ATP complex)
Cofactors: 2'-deoxy-ADP (activation, can replace ADP); ADP (kinetics, 8 binding sites per hexadecamer); ADP (allosteric effector)
Metals and ions: Mg2+ (requirement); Mg2+ (major role of Mg2+: cosubstrate in Mg2+-ATP complex); phosphate (requirement, phosphate containing enzyme)
Activators (+): adenosine 3'-phosphate 5'-phosphosulfate (activation, can replace ADP to some extent); adenosine 5'-phosphosulfate (activation, can replace ADP to some extent); no activation by g adenine, adenosine, 5'-AMP, 2',5'-ADP, 3',5'-ADP, adenosine 2':3'cyclicphosphate 5'-monophosphate, alpha,beta-methylene-ADP, adenosine 2'-phosphate 5'-phosphosulfate, adenosine 5'-diphosphoglucose, adenosine 5'-diphosphoribose, ADP-3'-diphosphate, adenylylimidodiphosphate, diadenosine diphosphate
Source tissue: skeletal muscle

Huang, C.Y.F.; Yuan, C.J.; Blumenthal, D.K.; Graves, D.J. Identification of the substrate and pseudosubstrate binding sites of phosphorylase kinase gamma-subunit (1995), J. Biol. Chem., 270, 7183-7188.
Organisms: Oryctolagus cuniculus
Substrates and products: ATP + Lys-Arg-Glu-Gln-Ile-Ser-Val-Arg-Gly-Leu -> ADP + Lys-Arg-Glu-Gln-Ile-(phospho)Ser-Val-Arg-Gly-Leu; ATP + Lys-Arg-Lys-Gln-Ile-Ser-Val-Arg-Gly-Leu -> ADP + Lys-Arg-Lys-Gln-Ile-(phospho)Ser-Val-Arg-Gly-Leu; ATP + Lys-Arg-Lys-Glu-Ile-Ser-Val-Arg-Gly-Leu -> ADP + Lys-Arg-Lys-Glu-Ile-(phospho)Ser-Val-Arg-Gly-Leu; ATP + Lys-Glu-Lys-Gln-Ile-Ser-Val-Arg-Gly-Leu -> ADP + Lys-Glu-Lys-Gln-Ile-(phospho)Ser-Val-Arg-Gly-Leu; ATP + phosphorylase b -> ADP + phosphorylase a (cosubstrate: Mg-ATP complex); ATP + phosphorylase b -> ADP + phosphorylase a (rabbit skeletal muscle)
Metals and ions: Mg2+ (requirement); Mg2+ (major role of Mg2+: cosubstrate in Mg2+-ATP complex); phosphate (requirement, phosphate containing enzyme)
Inhibitors (-): gamma subunit with autoinhibitory domains; inhibition study with modified gamma subunit; Synthetic peptide PhK13 (calmodulin reverses; kinetic); Synthetic peptide PhK5 (calmodulin reverses; kinetic)
Temperature optimum: 30 °C (assay at)

Lanciotti, R.A.; Bender, P.K. The gamma subunit of phosphorylase kinase contains a pseudosubstrate sequence (1995), Eur. J. Biochem., 230, 139-145.
Organisms: Mus musculus
Substrates and products: ATP + Lys-Arg-Lys-Gln-Ile-Ser-Val-Asp -> ADP + Lys-Arg-Lys-Gln-Ile-(phospho)Ser-Val-Asp; ATP + Lys-Arg-Lys-Gln-Ile-Ser-Val-Asp-Gly-Ile -> ADP + Lys-Arg-Lys-Gln-Ile-(phospho)Ser-Val-Asp-Gly-Ile; ATP + Lys-Pro-Val-Thr-Arg-Glu-Ile-Ser-Ile-Arg-NH2 -> ? (i.e. S-peptide); ATP + nonactivated phosphorylase kinase -> ADP + activated phosphorylase kinase (phosphorylation sites); ATP + phosphorylase b -> ADP + phosphorylase a (cosubstrate: Mg-ATP complex); ATP + phosphorylase b -> ADP + phosphorylase a (phosphorylation site: Ser-14); ATP + phosphorylase b -> ADP + phosphorylase a (rabbit skeletal muscle); ATP + Ser-Asp-Gln-Glu-Lys-Arg-Lys-Gln-Ile-Ser-Val-Asp -> ADP + Ser-Asp-Gln-Glu-Lys-Arg-Lys-Gln-Ile-(phospho)Ser-Val-Asp; ATP + Ser-Asp-Gln-Glu-Lys-Arg-Lys-Gln-Ile-Ser-Val-Asp-Gly-Ile -> ADP + Ser-Asp-Gln-Glu-Lys-Arg-Lys-Gln-Ile-(phospho)Ser-Val-Asp-Gly-Ile (i.e. phosphorylase b peptide (5-18)); ATP + troponin I -> ADP + phosphotroponin I (phosphorylation site)
Metals and ions: Mg2+ (requirement); Mg2+ (major role of Mg2+: cosubstrate in Mg2+-ATP complex); phosphate (requirement, phosphate containing enzyme)
Inhibitors (-): Lys-Pro-Val-Thr-Arg-Glu-Ile-Val-Ile-Arg-NH2 (i.e. V-peptide)
KM: kinetic parameters for recombinant wild-type gamma subunit and its mutant form; 0.014 mM for phosphorylase b (recombinant gamma subunit, pH 6.8); 0.03-0.037 mM for ATP (phosphorylase b); 0.03-0.037 mM for ATP (recombinant gamma subunit, pH 8.2); 0.19 mM for phosphorylase b (nonactivated enzyme, pH 8.2); 0.2 mM for ATP (Ser-Asp-Gln-Glu-Lys-Arg-Lys-Gln-Ile-Ser-Val-Asp, Lys-Arg-Lys-Gln-Ile-Ser-Val-Asp, nonactivated enzyme, pH 8.2); 0.21 mM for S-peptide (recombinant gamma subunit, pH 8.2); 0.22 mM for ATP (S-peptide, activated enzyme, pH 6.8); 0.28 mM for S-peptide (recombinant gamma subunit, pH 6.8); 0.9-1 mM for Lys-Arg-Lys-Gln-Ile-Ser-Val-Asp-Gly-Ile (pH 8.2); 1.2 mM for Ser-Asp-Gln-Glu-Lys-Arg-Lys-Gln-Ile-Ser-Val-Asp-Gly-Ile (nonactivated enzyme, pH 8.2); 2 mM for Ser-Asp-Gln-Glu-Lys-Arg-Lys-Gln-Ile-Ser-Val-Asp (activated enzyme, pH 8.2); 3.5 mM for Ser-Asp-Gln-Glu-Lys-Arg-Lys-Gln-Ile-Ser-Val-Asp-Gly-Ile (activated enzyme, pH 8.2)
Specific activity: 10.9 µmol/min/mg (truncated form of phosphorylase kinase gamma subunit)
Molecular weight: amino acid sequence in regulatory domain of gamma subunit
Temperature optimum: 30 °C (assay at)

Owen, D.J.; Papageorgiou, A.C.; Garman, E.F.; Noble, M.E.M.; Johnson, L.N. Expression, purification and crystallisation of phosphorylase kinase catalytic domain (1995), J. Mol. Biol., 246, 374-381.
Organisms: Oryctolagus cuniculus
Substrates and products: ATP + phosphorylase b -> ADP + phosphorylase a (cosubstrate: Mg-ATP complex)
Metals and ions: Mg2+ (requirement); Mg2+ (major role of Mg2+: cosubstrate in Mg2+-ATP complex); phosphate (requirement, phosphate containing enzyme)
KM: 0.018 mM for ATP (phosphorylase b, truncated form of phosphorylase kinase gamma subunit); 0.044-0.08 mM for phosphorylase b (holoenzyme)
Source tissue: skeletal muscle
Subunits: alpha and beta subunits are regulatory subunits controlled by phosphorylation and proteolysis, Ca2+-sensitivity is conferred to delta subunit; the catalytic gamma subunit contains a kinase domain and a calmodulin binding domain
Temperature optimum: 30 °C (assay at)
Crystal structure: rabbit muscle phosphorylase kinase catalytic domain of catalytic subunit, i.e. Phkgammatrnc, in the presence of Mg-ATP, X-ray data
Cloning: rabbit muscle phosphorylase kinase catalytic domain of catalytic subunit, expressed in Escherichia coli
Purification: catalytic subunit as expressed in Escherichia coli

Kee, S.M.; Graves, D.J. Isolation and properties of the active gamma subunit of phosphorylase kinase (1986), J. Biol. Chem., 261, 4732-4737.
Organisms: Oryctolagus cuniculus
Substrates and products: ATP + phosphorylase b -> ADP + phosphorylase a (cosubstrate: Mg-ATP complex)
Metals and ions: Ca2+; Mg2+ (requirement); Mg2+ (major role of Mg2+: cosubstrate in Mg2+-ATP complex); phosphate (requirement, phosphate containing enzyme)
Source tissue: skeletal muscle
Temperature optimum: 30 °C (assay at)
Stability: Inactive gamma subunit after reverse-phase HPLC can be reactivated by dilution into ice-cold, pH 8.2, Ca2+/calmodulin containing buffer
Purification: active gamma subunit from inactive form by reverse-phase HPLC)

Xu, Y.H.; Wilkinson, D.A.; Carlson, G.M. Divalent cations but not other activators enhance phosphorylase kinases affinity for glycogen phosphorylase (1996), Biochemistry, 35, 5014-5021.
Organisms: Oryctolagus cuniculus
Protein: new Zealand white
Substrates and products: ATP + phosphorylase b -> ADP + phosphorylase a (cosubstrate: Mg-ATP complex); ATP + phosphorylase b -> ADP + phosphorylase a (binding studies with immobilized substrate); ATP + phosphorylase b -> ADP + phosphorylase a (rabbit skeletal muscle)
Metals and ions: Ca2+ (stimulates phosphorylase b binding to enzyme, but to a considerable lesser extent than Mg2+); Mg2+ (requirement); Mg2+ (greatly enhances affinity for phosphorylase b); Mg2+ (major role of Mg2+: cosubstrate in Mg2+-ATP complex); Mn2+ (requirement); Mn2+ (enhances enzyme/phosphorylase b interaction more effectively); phosphate (requirement, phosphate containing enzyme)
Activators (+): glycogen (activation); glycogen (increases apparent affinity for phosphorylase b)
Source tissue: skeletal muscle

Rozi, A.; Jia, Y. A theoretical study of effects of cytosolic Ca2+ oscillations on activation of glycogen phosphorylase (2003), Biophys. Chem., 106, 193-202.
Organisms: Homo sapiens
Natural substrates and products: ATP + glycogen phosphorylase b -> ADP + glycogen phosphorylase a (activation of glycogen phosphorylase which acts as a Ca2+-dependent blood glucose sensor liberating glucose from glycogen as needed, involved in regulation of the glycogen phosphorylase); modeling of glycogen phosphorylase regulation by Ca2+-oscillations, and dephosphorylation and phosphorylation involving the enzyme and a phosphatase, overview
Substrates and products: ATP + glycogen phosphorylase b -> ADP + glycogen phosphorylase a
Cofactors: ATP; Calmodulin (mediates Ca2+-sensitivity of the enzyme, calmodulin is identical with the delta-subunit)
Metals and ions: Ca2+ (Ca2+-sensitivity of the enzyme is mediated by the delta-subunit which is identical with calmodulin)
Source tissue: hepatocyte; liver
Subunits: hexadecamer (alpha4beta4gamma4delta4); the delta subunit is identical with calmodulin

Kumar, P.; Brushia, R.J.; Hoye, E.; Walsh, D.A. Baculovirus-mediated overexpression of the phosphorylase b kinase holoenzyme and alpha gamma delta and gamma delta subcomplexes (2004), Biochemistry, 43, 10247-10254.
Organisms: Oryctolagus cuniculus, Rattus norvegicus
Protein: Phka1 (Q64649) (alpha subunit of the skeletal muscle enzyme) [Rattus norvegicus]
Substrates and products: the enzyme performs autophosphorylation [Oryctolagus cuniculus, Rattus norvegicus]
Cofactors: ATP [Oryctolagus cuniculus, Rattus norvegicus]; Calmodulin (Ca2+-dependent binding, identical with the delta subunit) [Oryctolagus cuniculus, Rattus norvegicus]
Metals and ions: Ca2+ (activates, dependent on, required for binding of calmodulin) [Oryctolagus cuniculus, Rattus norvegicus]
Specific activity: activity of purified native and recombinant enzymes and subunit subcomplexes at different pH [Rattus norvegicus]
Source tissue: skeletal muscle [Oryctolagus cuniculus]
Post-translational modification: the native and the recombinant enzyme performs autophosphorylation of its alpha and beta subunits [Oryctolagus cuniculus]; phosphoprotein (regulation by de-/phosphorylation performed by cAMP-dependent protein kinase, EC 2.7.11.11) [Rattus norvegicus]
Subunits: hexadecamer ((alphabetagammadelta)4) [Rattus norvegicus]; the delta subunit is identical with calmodulin [Rattus norvegicus]
pH range: activity of purified native and recombinant enzymes and subunit subcomplexes at different pH, the latter show higher activity at pH 6.8, while the native enzyme shows higher activity at pH 8.2 [Rattus norvegicus]
Temperature optimum: 30 °C (autophosphorylation reaction at) [Oryctolagus cuniculus, Rattus norvegicus]
Cloning: cooverexpression with the beta subunit of the rabbit enzyme with the rat holoenzyme and rat alphagammadelta and gammadelta subunit complexes in Spodoptera frugiperda Sf9 cells via the baculovirus infection system, resulting in formation of subunit subcomplexes, overview [Oryctolagus cuniculus]; subcloning of subunits in Escherichia coli, overexpression of the soluble holoenzyme and of soluble trimeric alphagammadelta and dimeric gammadelta subunit subcomplexes, as well as coexpression with the beta subunit of the rabbit enzyme also resulting in subunit complex formation, in Spodoptera frugiperda Sf9 cells via the baculovirus infection system [Rattus norvegicus]
Purification: native enzyme from skeletal muscle, recombinant enzyme subunit subcomplexes from Sf9 insect cells [Oryctolagus cuniculus]; recombinant holoenzyme and enzyme subunit subcomplexes from Sf9 insect cells [Rattus norvegicus]
Names used: PhK [Oryctolagus cuniculus, Rattus norvegicus]; Phosphorylase b kinase [Oryctolagus cuniculus, Rattus norvegicus]; SkM Phk [Oryctolagus cuniculus, Rattus norvegicus]

Burwinkel, B.; Hu, B.; Schroers, A.; Clemens, P.R.; Moses, S.W.; Shin, Y.S.; Pongratz, D.; Vorgerd, M.; Kilimann, M.W. Muscle glycogenosis with low phosphorylase kinase activity: mutations in PHKA1, PHKG1 or six other candidate genes explain only a minority of cases (2003), Eur. J. Hum. Genet., 11, 516-526.
Organisms: Homo sapiens
Protein: PHKA1 (P46020), PHKG1 (Q16816) (PHKA1 (P46020): the subunits of the muscle isozyme are encoded by different genes; PHKG1 (Q16816): gene PHKG1; the subunits of the muscle isozyme are encoded by different genes)
Natural substrates and products: ATP + phosphorylase b -> ADP + phosphorylase a; muscle-specific enzyme deficiency causes glycogen storage disease
Cofactors: ATP; Calmodulin (encoded by 3 different genes CALM1-3)
Source tissue: blood; muscle (muscle isoform)
Variants: D299V (naturally occurring mutation in gene PHKB, encoding subunit beta, missense mutation leads to enzyme deficiency in vivo); Q657K (naturally occurring heterozygous single amino acid replacement in gene PHKB, might not be significant for enzyme deficiency disease, patient shows low enzyme activity); Y770C (naturally occurring heterozygous single amino acid replacement in gene PHKB, might not be significant for enzyme deficiency disease, patient shows low enzyme activity)
Subunits: oligomer
pH optimum: enzyme assay at pH 6.8 and pH 8.2; 6.8 (enzyme assay at pH 6.8); 8.2 (enzyme assay at pH 8.2)
Cloning: DNA sequence determination and structural analysis, genetic organization, the subunits of the muscle isozyme are encoded by different genes, subunit alpha is encoded by gene PHKA1, genes PHKA1, PHKB1, PHKG1, CALM1, CALM2, and CALM3 are involved, relation to several pseudogenes; DNA sequence determination and structural analysis, genetic organization, the subunits of the muscle isozyme are encoded by different genes, subunit gamma is encoded by gene PHKG1, genes PHKA1, PHKB1, PHKG1, CALM1, CALM2, and CALM3 are involved, relation to several pseudogenes
Names used: PhK

Shmelev, V.K.; Serebrenikova, T.P.; Nesterov, V.P. Role of glycogen phosphorylase kinase in regulation of Ca2+-ATPase of sarcoplasmic reticulum of the common frog Rana temporaria (2004), J. Evol. Biochem. Physiol., 40, 98-101.
Organisms: Rana temporaria, Scorpaena porcus
Protein: scorpion fish [Scorpaena porcus]
Natural substrates and products: ATP + Ca2+-ATPase -> ADP + phospho-Ca2+-ATPase (activation of Ca2+-transporting ATPase, EC 3.6.1.3, accelerating the Ca2+ transport in the sarcoplasmic reticulum of muscle, regulatory role, effect of the enzyme on Ca2+ transport and enzyme kinetics) [Scorpaena porcus]; ATP + Ca2+-ATPase -> ADP + phospho-Ca2+-ATPase (activation of Ca2+-transporting ATPase, EC 3.6.3.8, accelerating the Ca2+ transport in the sarcoplasmic reticulum of muscle, regulatory role, effect of the enzyme on Ca2+ transport and enzyme kinetics) [Rana temporaria]; ATP + glycogen phosphorylase b -> ADP + glycogen phosphorylase a (activation of glycogen phosphorylase b, EC 2.4.1.1, accelerating the glycogenolysis in muscle, regulatory role) [Rana temporaria, Scorpaena porcus]
Substrates and products: ATP + Ca2+-ATPase -> ADP + phospho-Ca2+-ATPase [Rana temporaria, Scorpaena porcus]; ATP + glycogen phosphorylase b -> ADP + glycogen phosphorylase a [Rana temporaria, Scorpaena porcus]
Cofactors: ATP [Rana temporaria, Scorpaena porcus]
Localisation: membrane (of sarcoplasmic reticulum) [Rana temporaria]; sarcoplasmic reticulum [Rana temporaria]
Source tissue: femoral muscle [Rana temporaria]; skeletal muscle [Rana temporaria]; spinal muscle [Scorpaena porcus]
Purification: from sarcoplasmic reticular membranes of femoral muscle [Rana temporaria]; from sarcoplasmic reticular membranes of spinal muscle [Scorpaena porcus]
Names used: glycogen phosphorylase b kinase [Rana temporaria, Scorpaena porcus]; GPK [Rana temporaria, Scorpaena porcus]

Chebotareva, N.A.; Andreeva, I.E.; Makeeva, V.F.; Livanova, N.B.; Kurganov, B.I. Effect of molecular crowding on self-association of phosphorylase kinase and its interaction with phosphorylase b and glycogen (2004), J. Mol. Recognit., 17, 426-432.
Organisms: Oryctolagus cuniculus
Natural substrates and products: ATP + phosphorylase b -> ADP + phosphorylase a (the enzyme interacts with glycogen and phosphorylase b)
Substrates and products: ATP + phosphorylase b -> ADP + phosphorylase a
Cofactors: ATP
Metals and ions: Ca2+ (dependent on, induces enzyme self-association and increases interaction with glycogen); Mg2+ (dependent on, induces enzyme self-association and increases interaction with glycogen)
Activators (+): betaine (stimulates enzyme self-association and interaction with glycogen, prevents complex formation with phosphorylase b); effect of molecular crowding; Trimethylamine N-oxide (stimulates enzyme self-association and interaction with glycogen, prevents complex formation with phosphorylase b)
Inhibitors (-): betaine (stimulates enzyme self-association and interaction with glycogen, prevents complex formation with phosphorylase b); effect of molecular crowding, osmolytes inhibit complex formation with substrate phosphorylase b; proline (inhibits enzyme self-association and interaction with glycogen and phosphorylase b); Trimethylamine N-oxide (stimulates enzyme self-association and interaction with glycogen, prevents complex formation with phosphorylase b)
Source tissue: skeletal muscle
Subunits: self-association is induced by Mg2+ and Ca2+, kinetics; oligomer
pH optimum: 6.8 (assay at)
Temperature optimum: 20 °C (assay at)
Purification: from skeletal muscle
Names used: formerly EC 2.7.1.38; PhK

Hilder, T.L.; Carlson, G.M.; Haystead, T.A.; Krebs, E.G.; Graves, L.M. Caspase-3 dependent cleavage and activation of skeletal muscle phosphorylase b kinase (2005), Mol. Cell. Biochem., 275, 233-242.
Organisms: Mus musculus, Oryctolagus cuniculus
Natural substrates and products: ATP + glycogen phosphorylase b -> ADP + glycogen phosphorylase a (key enzyme in conversion of glycogen to glucose in skeletal muscle, regulation of enzyme activity during apoptosis, overview) [Mus musculus, Oryctolagus cuniculus]
Substrates and products: ATP + glycogen phosphorylase b -> ADP + glycogen phosphorylase a [Mus musculus, Oryctolagus cuniculus]
Cofactors: ATP [Mus musculus, Oryctolagus cuniculus]; Calmodulin (identical with the delta subunit) [Mus musculus, Oryctolagus cuniculus]
Metals and ions: Ca2+ [Oryctolagus cuniculus]; Mg2+ [Oryctolagus cuniculus]
Activators (+): caspase-3 (selective in vitro cleavage of the regulatory alpha-subunit increasing the enzyme activity 2fold) [Oryctolagus cuniculus]
Inhibitors (-): after treatment of differentiated C2C12 muscle myoblasts with apoptosis inducers staurosporine, N,N,N',N'-tetrakis(2-pyridylmethyl)ethylenediamine, doxorubicin, or UV radiation the enzyme alpha-subunit disappears [Mus musculus]
Source tissue: C2C12 cell (differentiated muscle myoblasts) [Mus musculus]; myoblast (muscle cells) [Mus musculus]; skeletal muscle [Mus musculus, Oryctolagus cuniculus]
Post-translational modification: proteolytic modification (specific cleavage of caspase-3 at a specific cleavage site within the alpha-subunit at residue 46 in the sequence DWMD*G) [Oryctolagus cuniculus]; proteolytic modification (specific cleavage of caspase-3 at a specific cleavage site within the alpha-subunit in vivo) [Mus musculus]
Subunits: hexadecamer ((alphabetagammadelta)4) [Oryctolagus cuniculus]; calmodulin is identical with the delta subunit [Oryctolagus cuniculus]
pH optimum: 6.8 (assay at) [Oryctolagus cuniculus]
Temperature optimum: 30 °C (assay at) [Oryctolagus cuniculus]
Names used: PhK [Mus musculus, Oryctolagus cuniculus]; Phosphorylase b kinase [Mus musculus]